A KEGG ortholog group

[Functional classification]
KEGG Orthology (KO) > Brite Hierarchies > Protein families: signaling and cellular processes > Exosome
KEGG Orthology (KO) > Brite Hierarchies > Protein families: signaling and cellular processes > Lectins
Exosome > Exosomal proteins > Exosomal proteins of microglial cells
Lectins > S-type lectins (Galectins)

The ortholog described above: galectin-3
KEGG ortholog K06831
Symbol: LGALS3

[Genes in model organisms]
Homo sapiens (human): LGALS3
Mus musculus (house mouse): Lgals3
Rattus norvegicus (rat): Lgals3
Danio rerio (zebrafish): lgals3b, lgals3a

[References]
Robertson MW et al. Human IgE-binding protein: a soluble lectin exhibiting a highly conserved interspecies sequence and differential recognition of IgE glycoforms. Biochemistry 29:8093-100 (1990) PMID:2261464
